Relations of Homo sapiens EIF3F in Comparative Toxicogenomics Database, through Pathway Commons
Pathway Commons computed the links between genes from records about chemicals. Many just mean that two genes share a chemical or a treatment in the cited papers.

EIF3F has its expression controlled by FGF2 [PMID 37664457].
EIF3F has its state changed by ABCB1 [PMID 15112361, 21798748]; AQP7 [PMID 11972053, 32406909]; AQP9 [PMID 11972053, 19341753, 32406909]; AS3MT [PMID 28537708, 32406909]; CTSL [PMID 23968587, 32406909]; GSTO1 [PMID 16930657, 32406909]; PNP [PMID 12928150, 19248796, 32406909]; SLC22A1 [PMID 21798748, 24947867]; SLCO1A2 [PMID 21798748, 24947867]; SLCO1B1 [PMID 16479312, 21798748, 24947867, 32406909]; SLCO1B3 [PMID 21798748, 24947867]; SLCO2A1 [PMID 21798748, 24947867]; SLCO2B1 [PMID 21798748, 24947867]; SLCO5A1 [PMID 21798748, 24947867].
EIF3F is affected by (-)-epigallocatechin 3-gallate [PMID 31195006]; 17beta-estradiol [PMID 22574217]; Arsenic Trioxide [PMID 20458559]; CGP 52608 [PMID 28238834]; FR900359 [PMID 37730182]; Mercury [PMID 16823088]; aflatoxin B1 [PMID 27153756]; all-trans-retinoic acid [PMID 33167477]; arsenite(3-) [PMID 32406909]; benzo[a]pyrene [PMID 27901495]; benzo[a]pyrene diol epoxide I [PMID 19150397]; bisphenol A [PMID 31601247]; cadmium atom [PMID 35301059]; cadmium dichloride [PMID 18261755, 23741332, 26472689]; caffeine [PMID 35688186]; chloropicrin [PMID 26352163, 28476498]; clothianidin [PMID 31626844]; cobalt dichloride [PMID 19376846]; copper(II) oxide [PMID 25470785]; copper(II) sulfate [PMID 19549813]; fulvestrant [PMID 31601247]; hydrogen peroxide [PMID 22489041]; ivermectin [PMID 32959892]; methylmercury chloride [PMID 28001369]; paracetamol [PMID 22230336].
EIF3F is affected by potassium chromate [PMID 22714537]; quercetin; sodium arsenite [PMID 28713220, 30528433]; thimerosal [PMID 27188386]; valproic acid [PMID 26272509].
EIF3F is in a complex with G3BP1; RORA.